The Transmembrane PrsW Protease (PrsW) Family (TC 9.B.217)
==========================================================

Transporter Classification Database family. Class 9: Incompletely Characterized Transport Systems; subclass 9.B: Putative transport proteins. Superfamily: CAAX Superfamily. 18 transport systems.

9.B.217.1.1  The PrsW intramembrane metaloprotease of 218 aas and 5 - 7 TMSs in a 1 + 4 or 1-7 TMS arrangement (see family description).
  Example: PrsW of Bacillus subtilis
  Protein: prsW (P50738) - Protease PrsW - Bacillus subtilis (strain 168) - 5 TMS - Cell membrane / Multi-pass membrane protein

9.B.217.1.2  Membrane-spanning metaloprotease , PrsS of 415 aas and 8 TMSs. PrsS and σS function in a similar manner, and perhaps mediate virulence and resistance to DNA damage and cell wall-targeting antibiotics, via a common pathway (Krute et al. 2015).
  Example: PrsS of Staphylococcus aureus
  Protein: T1Y5L2 - Putative membrane spanning protein - Staphylococcus aureus subsp. aureus CN1 - 8 TMS

9.B.217.1.3  PrsW family intramembrane metalloprotease of 399 aas and 8 TMSs.
  Example: PrsW of Agromyces aureus
  Protein: WP_067877846.1 - PrsW family intramembrane metalloprotease - Agromyces aureus - 8 TMS

9.B.217.1.4  PrsW transmembrane metaloprotease of 415 aas and 8 TMSs. PrsW regulates the activation of the ECF σ factor, CsfT and involved in the degradation of specific anti-sigma factors one of which is RsiT. It controls the resistance of C. difficile to antimicrobial peptides that are important for survival in the host (Ho and Ellermeier 2011).
  Example: PrsW of Peptoclostridium difficile (Clostridium difficile)
  Protein: prsW (Q188Z4) - Protease PrsW - Clostridioides difficile (strain 630) (Peptoclostridium difficile) - 7 TMS - Cell membrane / Multi-pass membrane protein

9.B.217.1.5  PrsW family intramembrane metalloprotease of 234 aas and 7 TMSs.
  Example: PrsW of Thermococcus nautili
  Protein: W8P2Q7 - Putative membrane protein - Thermococcus nautili - 7 TMS

9.B.217.1.6  PsrW family protease of 344 aas and 8 TMSs.
  Example: PsrW of Haloarcula vallismortis
  Protein: M0JRF8 - Uncharacterized protein - Haloarcula vallismortis ATCC 29715 - 8 TMS

9.B.217.1.7  Uncharacterized PsrW family member of 757 aas and 13 TMSs.
  Example: PsrW homologue of Sporocytophaga myxococcoides
  Protein: WP_045464908.1 - PrsW family intramembrane metalloprotease - Sporocytophaga myxococcoides - 13 TMS

9.B.217.1.8  Uncharacterized membrane metaloprotease of 222 aas and 7 TMSs.
  Example: UP of Candidatus Wolfebacteria bacterium
  Protein: AKM77856 - AKM77856.1 hypothetical protein UX70_C0001G0119 - Candidatus Wolfebacteria bacterium GW2011_GWB1_47_1 - 7 TMS

9.B.217.2.1  Uncharacterized protein of 240 aas and 7 TMSs.
  Example: UP of Aciduliprofundum boonei
  Protein: B5IGQ4 - Putative uncharacterized protein - Aciduliprofundum boonei (strain DSM 19572 / T469) - 7 TMS

9.B.217.2.2  Uncharacterized protein of 233 aas
  Example: UP of Methanomassiliicoccus luminyensis
  Protein: WP_019177721.1 - hypothetical protein - Methanomassiliicoccus luminyensis - 6 TMS

9.B.217.2.3  Uncharacterized Duf368 protein of 298 aas and 9 TMSs.
  Example: UP of Peptoniphilus phoceensis
  Protein: WP_062551807.1 - DUF368 domain-containing protein - Peptoniphilus phoceensis - 9 TMS

9.B.217.2.4  Uncharacterized protein of 239 aas and 7 TMSs.
  Example: UP of Candidatus Methanoplasma termitum
  Protein: WP_048112542.1 - hypothetical protein - Candidatus Methanoplasma termitum - 7 TMS

9.B.217.2.5  DUF368 domain-containing protein of 265 aas and 7 or 8 TMSs.
  Example: DUF368 domain protein of Thermotoga neapolitana
  Protein: Q5CBR3 - DUF368 domain-containing protein - Thermotoga neapolitana - 7 TMS

9.B.217.2.6  DUF368 domain-containing protein of 337 aas and possible 9 or 10 TMSs in a potential 3 + 3 + 3 TMS arrangement.
  Example: DUF368 domain protein of Treponema paraluiscuniculi
  Protein: A8QVV1 - DUF368 domain-containing protein - Treponema paraluiscuniculi - 9 TMS

9.B.217.2.8  DUF368 domain protein of 350 aas and 9 or 10 TMSs.
  Example: DUF368 protein of Corynebacterium efficiens
  Protein: Q8FPP0 - DUF368 domain-containing protein - Corynebacterium efficiens (strain DSM 44549 / YS-314 / AJ 12310 / JCM 11189 / NBRC 100395) - 9 TMS

9.B.217.2.9  DUF368 domain protein of 299 aas and 8 TMSs in a 1 + 6 + 1 TMS arrangement.
  Example: DUF368 protein of uncultured Cytophagia bacterium
  Protein: H6REA5 - Protein containing DUF368 - uncultured Cytophagia bacterium - 7 TMS

9.B.217.2.10  DUF368 domain-containing protein of 286 aas and 9 (or 10) TMSs.
  Example: DUF368 protein of Staphylococcus epidermidis
  Protein: Q5HQQ3 - DUF368 domain-containing protein - Staphylococcus epidermidis (strain ATCC 35984 / RP62A) - 9 TMS

9.B.217.2.11  DUF368 domain-containing protein of 327 aas and 10 putative TMSs in a 2 + 7 + 1 TMS arrangement.
  Example: DUF368 domain protein of Haloquadratum walsbyi
  Protein: G0LLK1 - DUF368 family protein - Haloquadratum walsbyi (strain DSM 16854 / JCM 12705 / C23) - 9 TMS